Reaction catalysed:
- hexanoyl-[ACP] + 7 malonyl-CoA + 6 H(+) = noranthrone + holo-[ACP] + 7 CO2 + 7 CoA + 2 H2O
Rhea reactions: hexanoyl-[ACP] + 7 malonyl-CoA + 6 H(+) = noranthrone + holo-[ACP] + 7 CO2 + 7 CoA + 2 H2O (RHEA:35179)
Cofactors recorded on its proteins: pantetheine 4'-phosphate (4)
Pathways recorded on its proteins:
- Mycotoxin biosynthesis (2)
- Mycotoxin biosynthesis; aflatoxin biosynthesis (1)
- Mycotoxin biosynthesis; sterigmatocystin biosynthesis (1)

Swiss-Prot proteins (4 in 4 organisms):
- Aspergillus nidulans (strain FGSC A4 / ATCC 38163 / CBS 112.46 / NRRL 194 / M139) (Emericella nidulans): stcA (Q12397)
- Aspergillus parasiticus (strain ATCC 56775 / NRRL 5862 / SRRC 143 / SU-1): aflC (Q12053)
- Dothistroma septosporum (Red band needle blight fungus) (Mycosphaerella pini): pksA (Q30DW5)
- Dothistroma septosporum (strain NZE10 / CBS 128990) (Red band needle blight fungus) (Mycosphaerella pini): pksA (M2XHZ5)

This is EC 2.3.1.221, noranthrone synthase.
Other names: norsolorinic acid anthrone synthase; polyketide synthase A
Class: Transferases (EC 2.-.-.-) > Acyltransferases (EC 2.3.-.-) > Transferring groups other than amino-acyl groups (EC 2.3.1.-)
Comments:
- A multi-domain polyketide synthase involved in the synthesis of aflatoxins in the fungus Aspergillus parasiticus.
- The hexanoyl starter unit is provided to the acyl-carrier protein (ACP) domain by a dedicated fungal fatty acid synthase.
